Organism: Shouchella clausii (strain KSM-K16) (Alkalihalobacillus clausii)

Member: Lipoprotein signal peptidase, gene lspA (ABC2340), UniProt Q5WFI5, EC 3.4.23.36
  Release of signal peptides from bacterial membrane prolipoproteins. Hydrolyzes -Xaa-Yaa-Zaa-|-(S,diacylglyceryl)Cys-, in which Xaa is hydrophobic (preferably Leu), and Yaa (Ala or Ser) and Zaa (Gly or Ala) have small, neutral side chains.
  Location: Cell membrane; Multi-pass membrane protein
  Evidence for the pathway: by sequence model

Pathway: lipoprotein biosynthesis (signal peptide cleavage) (protein modification) in Shouchella clausii (strain KSM-K16) (Alkalihalobacillus clausii).
